Diaph3 mouse PMID:16556604
GO-CAM causal activity model. Organism: Mus musculus.

Activities:
1. activity of Diaph3 [direct assay: PMID 16556604]
   occurs in: actin filament bundle [PMID 16556604]

2. actin binding, enabled by Diaph3 [direct assay: PMID 16556604]

3. protein homodimerization activity, enabled by Diaph3 [direct assay: PMID 16556604]

4. cytoskeletal protein binding, enabled by Diaph3 [direct assay: PMID 16556604]

Gene products: Diaph3